Pathway: selenocysteinyl-tRNA(Sec) biosynthesis
Organism: Sodalis glossinidius (strain morsitans)

Class: Aminoacyl-tRNA biosynthesis

Sub-pathway: L-seryl-tRNA(Sec) from L-serine and tRNA(Sec)
Step 1 of 1: Serine--tRNA ligase, gene serS (SG1111), UniProt Q2NTY9, EC 6.1.1.11
  tRNA(Ser) + L-serine + ATP = L-seryl-tRNA(Ser) + AMP + diphosphate + H(+) [RHEA:12292]
  tRNA(Sec) + L-serine + ATP = L-seryl-tRNA(Sec) + AMP + diphosphate + H(+) [RHEA:42580]
  Location: Cytoplasm
  Evidence for the pathway: by sequence model
